FPR3 (Homo sapiens): relations recorded in Comparative Toxicogenomics Database
Gene-to-gene relations here were derived automatically, often by joining two papers through a shared chemical. They need not mean that one gene acts on the other.

FPR3 is affected by Aflatoxin B2 alpha [PMID 30157460]; CGP 52608 [PMID 28238834]; S-(1,2-dichlorovinyl)-L-cysteine [PMID 35811015]; aflatoxin B1 [PMID 27153756]; calcitriol [PMID 26485663]; doxorubicin [PMID 29803840]; lipopolysaccharide [PMID 35811015]; nickel atom [PMID 25583101]; nickel sulfate [PMID 22714537]; paracetamol [PMID 21420995].
FPR3 is in a complex with RORA.